Curated chemical-gene interactions, Comparative Toxicogenomics Database
Organism: Danio rerio

The compound results in increased expression of mRNA:
- casp2, casp3a, fas, tnfa (PMID 32054343)

The compound results in decreased expression of mRNA:
- ifng1 (PMID 32054343)

Interactions in context:
- the compound inhibits the reaction [[6-fluorotestosterone co-treated with Norgestrel] binds to and results in increased activity of AR protein] (PMID 33049310)
- [Methylnitrosourea co-treated with the compound] results in decreased expression of BAXA mRNA (PMID 32054343)
- the compound inhibits the reaction [Methylnitrosourea results in increased expression of CASP2 mRNA] (PMID 32054343)
- Methylnitrosourea inhibits the reaction [the compound results in increased expression of CASP2 mRNA] (PMID 32054343)
- the compound inhibits the reaction [Methylnitrosourea results in increased expression of CASP3A mRNA] (PMID 32054343)
- Methylnitrosourea inhibits the reaction [the compound results in increased expression of CASP3A mRNA] (PMID 32054343)
- the compound binds to and results in increased activity of ESR1 protein (PMID 33049310)
- the compound binds to and results in increased activity of ESR2A protein (PMID 33049310)
- the compound binds to and results in increased activity of ESR2B protein (PMID 33049310)
- the compound inhibits the reaction [Methylnitrosourea results in increased expression of FAS mRNA] (PMID 32054343)
- Methylnitrosourea inhibits the reaction [the compound results in increased expression of FAS mRNA] (PMID 32054343)
- the compound promotes the reaction [Methylnitrosourea results in decreased expression of IFNG1 mRNA] (PMID 32054343)
- Methylnitrosourea promotes the reaction [the compound results in decreased expression of IFNG1 mRNA] (PMID 32054343)
- the compound binds to and results in decreased activity of THRAA protein (PMID 33049310)
- the compound promotes the reaction [Methylnitrosourea results in increased expression of TNFA mRNA] (PMID 32054343)
- [Methylnitrosourea co-treated with the compound] results in increased expression of TP53 mRNA (PMID 32054343)

Effects on cell and tissue processes:
- [the compound co-treated with Methylnitrosourea] affects bone development, in Embryo, Nonmammalian, Bone and Bones (PMID 32054343)
- the compound results in decreased glutathione transferase activity, in Embryo, Nonmammalian (PMID 32054343)
- [Methylnitrosourea co-treated with the compound] results in decreased glutathione transferase activity, in Embryo, Nonmammalian (PMID 32054343)
- [the compound co-treated with Methylnitrosourea] results in decreased lipid oxidation, in Embryo, Nonmammalian (PMID 32054343)
- the compound inhibits the reaction [Methylnitrosourea results in increased lipid oxidation], in Embryo, Nonmammalian (PMID 32054343)
- the compound results in increased lipid oxidation, in Embryo, Nonmammalian (PMID 32054343)
- the compound affects nitric oxide metabolic process, in Embryo, Nonmammalian (PMID 32054343)
- [the compound affects nitric oxide metabolic process] which results in increased abundance of Nitric Oxide, in Embryo, Nonmammalian (PMID 32054343)
- the compound inhibits the reaction [[Methylnitrosourea affects nitric oxide metabolic process] which results in increased abundance of Nitric Oxide], in Embryo, Nonmammalian (PMID 32054343)
- the compound inhibits the reaction [Methylnitrosourea results in increased superoxide dismutase activity], in Embryo, Nonmammalian (PMID 32054343)
- the compound results in increased superoxide dismutase activity, in Embryo, Nonmammalian (PMID 32054343)

Compound: 9,10-Dimethyl-1,2-benzanthracene (MeSH D015127)
